# GlnR - Staphylococcaceae

Organism: Staphylococcaceae
Source: RegPrecise 3
Regulator type: Transcription factor
Regulation mode: repressor
Genomes: Staphylococcus aureus subsp. aureus N315 (3 genes); Staphylococcus epidermidis ATCC 12228 (3 genes); Staphylococcus haemolyticus JCSC1435 (3 genes); Staphylococcus saprophyticus subsp. saprophyticus ATCC 15305 (3 genes); Staphylococcus carnosus subsp. carnosus TM300 (2 genes); Macrococcus caseolyticus JCSC5402 (2 genes); Staphylococcus capitis SK14 (3 genes)
Most common sites: ATGTCAGAAAACCTTACAT, ATGTTAGAAAACCTTACAT, ATGTAATAAAACTTAACGC, ATGTTAGAAAACCTGACAT, ATGTAACTTAAAGTGACAT, GTGTAACATGACCTTACCT

Regulated gene orthologs, most conserved first:
- glnR (HTH-type transcriptional regulator GlnR): 7 of 7 genomes (SA1149, SE0986, SH1601, SSP1452, Sca_0958, MCCL_0899, STACA0001_1553)
- glnA (glutamine synthetase): 7 of 7 genomes (SA1150, SE0987, SH1600, SSP1451, Sca_0957, MCCL_0900, STACA0001_1554)
- nrgA (ammonium transporter): 5 of 7 genomes (SA1848, SE1644, SH0989, SSP2288, STACA0001_2123)

Biological process: Nitrogen assimilation
Effector: Feedback-inhibited GlnA, glutamine synthetase
Regulator family: MerR
